A KEGG ortholog group

Functional classification
KEGG Orthology (KO) > Brite Hierarchies > Protein families: metabolism > Peptidases and inhibitors
Peptidases and inhibitors > Metallo peptidases > Family M12: astacin/adamalysin family

The ortholog described above: disintegrin and metalloproteinase domain-containing protein 1
KEGG ortholog K08607
Symbol: ADAM1
EC: 3.4.24.-

Genes in model organisms
Mus musculus (house mouse): Adam1b, Adam1a
Rattus norvegicus (rat): Adam1b, Adam1a

References
Klein T and Bischoff R. Active metalloproteases of the A Disintegrin and Metalloprotease (ADAM) family: biological function and structure. J Proteome Res 10:17-33 (2011) doi:10.1021/pr100556z
Nishimura H et al. The ADAM1a and ADAM1b genes, instead of the ADAM1 (fertilin alpha) gene, are localized on mouse chromosome 5. Gene 291:67-76 (2002) doi:10.1016/s0378-1119(02)00540-1
